Lipid post-translational modifications

Organism: Plasmodium falciparum 3D7
Source: Malaria Parasite Metabolic Pathways (MPMP)

Proteins in the map:
- FT: PF3D7_1147400 (protein farnesyltransferase subunit beta)
- FT (EC 2.5.1.58): PF3D7_1242600 (protein farnesyltransferase subunit alpha)
- GGT (EC 2.5.1.59): PF3D7_0602500 (geranylgeranyl transferase type-2 subunit beta, putative)
- GGT: PF3D7_1214400 (ER membrane protein complex subunit 6, putative)
- GGT (EC 2.5.1.60): PF3D7_1442500 (geranylgeranyl transferase type-2 subunit alpha)
- MetAP (EC 3.4.11.18): PF3D7_0527300 (methionine aminopeptidase 1a, putative); PF3D7_0804400 (methionine aminopeptidase 1c, putative); PF3D7_1015300 (methionine aminopeptidase 1b, putative); PF3D7_1434600 (methionine aminopeptidase 2)
- PAT (EC 2.3.1.-): PF3D7_0202900 (palmitoyltransferase, putative); PF3D7_0215900 (palmitoyltransferase, putative); PF3D7_0303400 (palmitoyltransferase); PF3D7_0528400 (palmitoyltransferase); PF3D7_0609800 (palmitoyltransferase, putative); PF3D7_0714300 (palmitoyltransferase, putative); PF3D7_0932500 (palmitoyltransferase, putative); PF3D7_1027900 (palmitoyltransferase, putative); PF3D7_1115900 (palmitoyltransferase DHHC9); PF3D7_1121000 (palmitoyltransferase DHHC3); PF3D7_1322500 (palmitoyltransferase DHHC5)
- PAT: PF3D7_1301100 (Plasmodium exported protein (PHISTa), unknown function, pseudogene)

Category: Biochemistry > Lipid metabolism
